Pathway: purine nucleoside salvage
Organism: Pseudomonas syringae pv. tomato (strain ATCC BAA-871 / DC3000)

Class: Purine metabolism

Member: Probable S-methyl-5'-thioinosine phosphorylase, gene PSPTO_3506, UniProt Q87ZC3, EC 2.4.2.44
  S-methyl-5'-thioinosine + phosphate => 5-(methylsulfanyl)-alpha-D-ribose 1-phosphate + hypoxanthine [RHEA:30643]
  Function: Catalyzes the phosphorolytic cleavage of S-methyl-5'-thioinosine (MTI) to hypoxanthine and 5-methylthioribose-1-phosphate. Involved in the breakdown of S-methyl-5'-thioadenosine (MTA), a major by-product of polyamine biosynthesis. Catabolism of (MTA) occurs via deamination to MTI and phosphorolysis to hypoxanthine.
  Evidence for the pathway: by sequence model
